Relations of Homo sapiens SNORA22 in Comparative Toxicogenomics Database, through Pathway Commons

SNORA22 is affected by Lactic Acid [PMID 30851411]; aflatoxin B1 [PMID 27153756]; bisphenol A [PMID 30903817]; cisplatin [PMID 27392435]; titanium dioxide [PMID 34973136]; versicolorin A [PMID 32106047].